Pathway: alkane degradation
Organism: Acinetobacter sp

Class: Hydrocarbon metabolism

Member: Probable FAD-binding monooxygenase AlmA, gene almA, UniProt A5H9N6, EC 1.14.13.-
  Cofactors: FAD
  Location: Cell membrane; Single-pass membrane protein
  Function: Is involved in the degradation of n-alkanes with C chain lengths of 32 and longer. Allows Acinetobacter sp. strain DSM 17874 to grow on long-chain n-alkanes such as dotriacontane (C32H66) or hexatriacontane (C36H74) as a sole carbon source.
  Evidence for the pathway: experimental (PMID:17400787)
